An enzyme

The enzyme described above: Deleted entry
EC 4.2.1.61
Class: Lyases > Carbon-oxygen lyases > Hydro-lyases

## Comment
* Deleted entry: 3-hydroxypalmitoyl-[acyl-carrier-protein] dehydratase. The reaction described is covered by EC 4.2.1.59.

## History
* EC 4.2.1.61 created 1972, deleted 2012
